beta-Naphthoflavone
Oncorhynchus mykiss, Comparative Toxicogenomics Database, MeSH D019324

Beta-Naphthoflavone results in increased expression of mRNA:
- CCN2, CRYZ, HSP7C, HSP90AB1, PRDX1, SULT1A1 (PMID 15240111)
- CYP1A1, CYP1A3 (PMID 10860869)
- AHR (PMID 15949971)

Beta-Naphthoflavone results in decreased expression of mRNA:
- BAG4, COL1A1, COL1A2, KRT16, KRT19, KRT24 (PMID 15240111)
- CYP11A1, STAR (PMID 15635147)

Beta-Naphthoflavone results in increased expression of protein:
- CYP1A1, NR3C1 (PMID 15635147)
- AHR (PMID 15949971)
- CYP1A (PMID 16466815)
- CYP1A3 (PMID 9058531)

Beta-Naphthoflavone results in increased activity of protein:
- CYP1A (PMID 15388268)
- CYP1A1 (PMID 16678214)
- GSR (PMID 12379427)
- NQO1 (PMID 15871734)

Beta-Naphthoflavone affects the expression of mRNA:
- AHR (PMID 15240111)

Beta-Naphthoflavone results in increased expression of:
- CYP1A (PMID 15642628)

Beta-Naphthoflavone results in decreased activity of protein:
- POMC (PMID 15635147)

Interactions in context:
- alpha-naphthoflavone inhibits the reaction [beta-Naphthoflavone results in increased expression of AHR protein] (PMID 15949971)
- benzyloxycarbonylleucyl-leucyl-leucine aldehyde inhibits the reaction [beta-Naphthoflavone results in increased expression of AHR mRNA] (PMID 17627897)
- Resveratrol affects the reaction [beta-Naphthoflavone results in increased expression of AHR protein] (PMID 16466815)
- [beta-Naphthoflavone co-treated with alpha-naphthoflavone] results in decreased expression of CYP11A1 mRNA (PMID 15635147)
- beta-Naphthoflavone inhibits the reaction [Adrenocorticotropic Hormone results in increased expression of CYP11A1 mRNA] (PMID 16410306)
- Resveratrol inhibits the reaction [beta-Naphthoflavone inhibits the reaction [Adrenocorticotropic Hormone results in increased expression of CYP11A1 mRNA]] (PMID 16410306)
- alpha-naphthoflavone inhibits the reaction [beta-Naphthoflavone results in increased activity of CYP1A protein] (PMID 15567194)
- alpha-naphthoflavone inhibits the reaction [beta-Naphthoflavone results in increased expression of CYP1A mRNA] (PMID 15567194)
- Resveratrol affects the reaction [beta-Naphthoflavone results in increased expression of CYP1A protein] (PMID 16466815)
- benzyloxycarbonylleucyl-leucyl-leucine aldehyde inhibits the reaction [beta-Naphthoflavone results in increased expression of CYP1A1 protein] (PMID 17627897)
- [beta-Naphthoflavone co-treated with alpha-naphthoflavone] results in increased expression of CYP1A1 mRNA (PMID 15635147)
- [beta-Naphthoflavone co-treated with alpha-naphthoflavone] results in increased expression of CYP1A1 protein (PMID 15635147)
- geldanamycin inhibits the reaction [beta-Naphthoflavone results in increased expression of CYP1A1 protein] (PMID 17627897)
- Resveratrol affects the reaction [beta-Naphthoflavone results in increased expression of CYP1A1 mRNA] (PMID 16466815)
- Resveratrol inhibits the reaction [beta-Naphthoflavone results in increased expression of CYP1A1 mRNA] (PMID 16410306)
- Resveratrol inhibits the reaction [beta-Naphthoflavone results in increased expression of CYP1A1 protein] (PMID 16410306)
- [beta-Naphthoflavone co-treated with alpha-naphthoflavone] results in decreased activity of POMC protein (PMID 15635147)
- [beta-Naphthoflavone co-treated with alpha-naphthoflavone] results in increased expression of POMC protein (PMID 15635147)
- [beta-Naphthoflavone co-treated with alpha-naphthoflavone] results in decreased expression of STAR mRNA (PMID 15635147)
- beta-Naphthoflavone inhibits the reaction [Adrenocorticotropic Hormone results in increased expression of STAR mRNA] (PMID 16410306)
- Resveratrol inhibits the reaction [beta-Naphthoflavone inhibits the reaction [Adrenocorticotropic Hormone results in increased expression of STAR mRNA]] (PMID 16410306)

Effects on cell and tissue processes:
- beta-Naphthoflavone results in increased positive regulation of cellular glucuronidation, in Liver (PMID 39039701)
- [beta-Naphthoflavone results in increased positive regulation of cellular glucuronidation] which results in increased glucuronidation of Thyroxine, in Liver (PMID 39039701)
- beta-Naphthoflavone results in increased sulfation, in Liver (PMID 39039701)
- [beta-Naphthoflavone results in increased sulfation] which results in increased sulfation of Thyroxine, in Liver (PMID 39039701)
